Transport systems of one family in the Transporter Classification Database (α-Type Channels).

Substrates: dinitrogen
  Protein: gvpC1 (P24574) - Gas vesicle protein C1 - Halobacterium salinarum (strain ATCC 700922 / JCM 11081 / NRC-1) (Halobacterium halobium)

Protein: WP_207269331.1

Protein: ERH09221.1

Protein: MFB6206064.1

Name of this entry: Family 1.A.168 (TC 1.A.168).